Reaction: H2O + L-Glutamine + O2 <-> NH3 + H2O2 + 2-Oxoglutaramate (SABIO-RK)
MetaNetX Reaction: MNXR134183
Rhea Reaction: 61263

Agkistrodon rhodostoma: L-amino-acid oxidase (EC 1.4.3.2).
  - O2 + H2O + L-Glutamine => 2-Oxoglutaramate + H2O2 + NH3; rate law Michaelis-Menten; pH 8.5, 25 °C; kcat 0.38 s^-1, concentration(unknown compound) 0.002 to 0.007 mg/ml, kcat/Km(L-Glutamine) 47.5 M^-1 s^-1, Km(L-Glutamine) 0.008 M
Bungarus fasciatus: L-amino-acid oxidase (EC 1.4.3.2), A8QL52. Source: Purification, characterization and biological activities of the L-amino acid oxidase from Bungarus fasciatus snake venom (PMID 19393676).
  - H2O + L-Glutamine + O2 => H2O2 + 2-Oxoglutaramate + NH3; tissue venom; cofactor FAD; rate law Michaelis-Menten; pH 8.5, 25 °C; kcat/Km(L-Glutamine) 7.32e+04 M^-1 s^-1, Km(L-Glutamine) 0.00588 M, concentration(unknown compound) 0.004 to 0.02 mg/ml, kcat 430.4 s^-1
Naja kaouthia: L-amino-acid oxidase (EC 1.4.3.2), P0C2D4. Source: Purification and properties of the L-amino acid oxidase from monocellate cobra (Naja naja kaouthia) venom (PMID 1612186).
  - O2 + H2O + L-Glutamine => H2O2 + NH3 + 2-Oxoglutaramate; tissue venom; rate law Michaelis-Menten; pH 8.5, 25 °C; Km(L-Glutamine) 0.0186 M, concentration(unknown compound) 0.0024 mg/ml, kcat 4.91 s^-1, kcat/Km(L-Glutamine) 264 M^-1 s^-1
Ophiophagus hannah: L-amino-acid oxidase (EC 1.4.3.2).
  - O2 + H2O + L-Glutamine => NH3 + H2O2 + 2-Oxoglutaramate; rate law Michaelis-Menten; pH 8.5, 25 °C; kcat 45.5 s^-1, concentration(unknown compound) 0.005 mg/ml, kcat/Km(L-Glutamine) 2277 M^-1 s^-1, Km(L-Glutamine) 0.02 M